Additional analysis on Amini et al, J Neuroinflammation, 2023 (PMID: 36691064)
Molecular heterogeneity in human stroke – What can we learn from the peripheral blood transcriptome?. Boryana Stamova, et al. J Cereb Blood Flow Metab. 2025 Mar 13;NA(NA). PMC11907527, F3

Additional analysis on Amini et al, J Neuroinflammation, 2023 (PMID: 36691064). For this review, we associated the gene-co-expression modules we identified in Amini et al, 2023, with the ordinal 90-day mRS ischemic stroke outcome. A 24 h peripheral blood gene co-expression module (24hTurquoise module from Amini et al, 2023) which significantly associated with ordinal 90-day mRS (modified Rankin Score) and with genetic signal in this re-analysis. Displayed are 24 h hub genes, which represent genes with the highest intramodular connectivity, and are thus potential master regulators in this module. Additionally, GWAS signal associated with stroke risk and stroke outcome in the same module are displayed (in the turquoise-colored boxes, module members, not hubs). Each gene is connected to relevant pathways or functions they are involved in based on IPA analysis and literature review. For details, please see Supplementary Material

Candidate Homo sapiens genes, from OCR of the figure and alias matching: NBEAL1, MTMR4, LRCH1, HGF, SH3PXD2A, HOXC4, AGPS, NTPCR, GRK5, PROCR, BNC2, ILF3, SWAP70, RNF144A, WNT2B, CDK6, ADAM23, PTPN11, PDE3A, HIF1A, DDX5, NUP205, PRKCQ, PIK3R1, CASK, AKT3, PRKCH, SLC39A14, BEX2, PTPN4, EXOC2, DPP4, CCDC134, CCL28, ETS1, PPP3CC, GPR18, P2RY10, S1PR1, CTLA4, IL11RA, SMAD3, GATA3, MTOR, GLS, EP400, TRAV24, RABL3, RPL22, SLAMF1, MTHFD1, ZC3H8, IL23A, TRAF5, NMT2, CLEC2D, EPHX2, TMEM116, TENT4A, NELL2, PPM1K, SYNE1, PDP2, ZNF331, CD96, PFAS, TTC39C, ZKSCAN8, ZNF280B
